MNXR147968: acetyl-CoA:monoterpenol O-acetyltransferase

Reaction: acetyl-CoA (MNXM1104266) + Monoterpenol (MNXM19458) = CoA (MNXM727276) + Monoterpenol acetate ester (MNXM729089)
Not balanced or not checked.
Compounds:
- acetyl-CoA (MNXM1104266; chebi:57288), C23H34N7O17P3S, charge -4, SMILES CC(=O)SCCNC(=O)CCNC(=O)[C@H](O)C(C)(C)COP(=O)([O-])OP(=O)([O-])OC[C@H]1O[C@@H](N2C=NC3=C2N=CN=C3N)[C@H](O)[C@@H]1OP(=O)([O-])[O-]
- Monoterpenol (MNXM19458; keggC:C00863), H4O*, charge 0, SMILES [H]O[*]([H])([H])[H]
- CoA (MNXM727276; chebi:57287), C21H32N7O16P3S, charge -4, SMILES CC(C)(COP(=O)([O-])OP(=O)([O-])OC[C@H]1O[C@@H](N2C=NC3=C2N=CN=C3N)[C@H](O)[C@@H]1OP(=O)([O-])[O-])[C@@H](O)C(=O)NCCC(=O)NCCS
- Monoterpenol acetate ester (MNXM729089; keggC:C03707), C2H3O2*, charge 0, SMILES [*]OC(C)=O
EC numbers: 2.3.1.69 (monoterpenol O-acetyltransferase)

The same reaction in each source database:
- KEGG R03017 (acetyl-CoA:monoterpenol O-acetyltransferase): Acetyl-CoA + Monoterpenol <=> CoA + Monoterpenol acetate ester
